Pathway: UMP biosynthesis via salvage pathway
Organism: Heliobacterium modesticaldum (strain ATCC 51547 / Ice1)

Class: Pyrimidine metabolism

Sub-pathway: UMP from uracil
Step 1 of 1: Uracil phosphoribosyltransferase, gene upp (Helmi_08580), UniProt B0TI63, EC 2.4.2.9
  UMP + diphosphate = 5-phospho-alpha-D-ribose 1-diphosphate + uracil [RHEA:13017]
  Cofactors: Mg(2+)
  Regulation: Allosterically activated by GTP.
  Function: Catalyzes the conversion of uracil and 5-phospho-alpha-D-ribose 1-diphosphate (PRPP) to UMP and diphosphate.
  Evidence for the pathway: by sequence model
